Bile Salt Deconjugation (SMP0641487)

Organism: Lactobacillus plantarum
Category: Metabolite Pathway / Metabolic

Summary:
Bacterial bile salt hydrolases (BSHs) play a pivotal role in bile acid metabolism through their dual enzymatic capabilities. Primarily, these enzymes function as hydrolytic catalysts that cleave the amide bonds in glycine- or taurine-conjugated bile salts, a critical first step in bile acid modification within the intestinal environment. BSHs exhibit broad substrate specificity, efficiently deconjugating major bile salts including glycocholate (GCA), glycodeoxycholate (GDCA), glycochenodeoxycholate (GCDCA), taurocholate (TCA), taurodeoxycholate (TDCA), and taurochenodeoxycholate (TCDCA), though they demonstrate a marked preference for glycine-conjugated substrates over taurine-conjugated ones. This deconjugation reaction liberates free bile acids (such as cholic acid or chenodeoxycholic acid) and the respective amino acid residues (glycine or taurine). This functional versatility allows gut bacteria to dynamically influence bile acid composition, with potential implications for host metabolism, inflammation, and disease susceptibility.

Compounds and other labels in the diagram:
Bile Acid ; Chenodeoxycholic acid; Cholic acid; Deoxycholic acid; Glycine; Glycocholic acid; Taurine; Taurocholic acid; Taurodeoxycholic acid

References:
PMID 1476424